Thiouracil (cpd20562) in ModelSEED biochemistry

formula C4H4N2OS, charge 0, mass 128.0; SMILES O=c1cc[nH]c(=S)[nH]1; InChIKey ZEMGGZBWXRYJHK-UHFFFAOYSA-N

Synonyms: 2-sulfanyl-3,4-dihydropyrimidin-4-one; 2-thiouracil; 4-Hydroxy-2-pyrimidinethiol; Antagothyroid; antagothyroid

KEGG C19304; MetaCyc CPD-11283, CPD-21055

Formed in:
- Thiouracil <=> Thiouracil (rxn60740)
Consumed in:
- H2O + Thiouracil <=> H+ + Uracil + H2S (rxn40821, EC 3.13.1.M4)